Lipopolysaccharide export system ATP-binding protein lptB (lptB, b3201, UniProt P0A9V1)

Organism: Escherichia coli K-12 MG1655
EC: 7.5.2.-
Location: Cytoplasm. Cell inner membrane; Peripheral membrane protein; Cytoplasmic side
General function: Involved in nucleotide binding
Specific function: Part of the ABC transporter complex lptBFG involved in the translocation of lipopolysaccharide (LPS) from the inner membrane to the outer membrane. Probably responsible for energy coupling to the transport system

Reactions
Adenosine triphosphate + Water + (enterobacterial common antigen)x4 core oligosaccharide lipid A => ADP + Hydrogen ion + Phosphate + (enterobacterial common antigen)x4 core oligosaccharide lipid A
Adenosine triphosphate + Water + (O16 antigen)x4 core oligosaccharide lipid A => ADP + Hydrogen ion + Phosphate + (O16 antigen)x4 core oligosaccharide lipid A
Adenosine triphosphate + Water + cold adapted KDO(2)-lipid (A) => ADP + Hydrogen ion + Phosphate + cold adapted KDO(2)-lipid (A)
Adenosine triphosphate + Water + core oligosaccharide lipid A => ADP + Hydrogen ion + Phosphate + core oligosaccharide lipid A
Adenosine triphosphate + Water + core oligosaccharide lipid A diphosphate => ADP + Hydrogen ion + Phosphate + core oligosaccharide lipid A diphosphate
Adenosine triphosphate + core oligosaccharide lipid A + Water => ADP + Hydrogen ion + Phosphate + core oligosaccharide lipid A

Metabolites
4-Amino-4-deoxy-L-arabinose modified core oligosaccharide lipid A; Adenosine triphosphate; ADP; Hydrogen ion; KDO(2)-lipid IV(A); KDO2-Lipid A; Phosphate; Phosphoethanolamine KDO(2)-lipid (A); Water

Gene Ontology
Function: adenyl nucleotide binding; adenyl ribonucleotide binding; ATP binding; ATPase activity; binding; catalytic activity; hydrolase activity; hydrolase activity, acting on acid anhydrides; hydrolase activity, acting on acid anhydrides, in phosphorus-containing anhydrides; nucleoside binding; nucleoside-triphosphatase activity; nucleotide binding; purine nucleoside binding; pyrophosphatase activity

References
PMID 9278503, PMID 16738553, PMID 8444818, PMID 9298646, PMID 7876255, PMID 17056748, PMID 18424520, PMID 16079137